Organism: Homo sapiens
General function: Involved in calcium ion binding
Specific function: In muscle, parvalbumin is thought to be involved in relaxation after contraction. It binds two calcium ions
Domains: efhand (PF00036)

Associated metabolites
Calcium

Gene Ontology
Function: ion binding; cation binding; metal ion binding; calcium ion binding; binding

References
PMID 14702039, PMID 15489334, PMID 10591208, PMID 15461802, PMID 2614829, PMID 8354278, PMID 10036163, PMID 15122922

Protein: Parvalbumin alpha (gene PVALB, UniProt P20472, HMDBP02845, locus 22q12-q13.1|22q13.1)